amitriptyline N-oxide
Homo sapiens, Comparative Toxicogenomics Database, MeSH C006566

Interactions in context:
- CYP1A2 protein results in increased abundance of amitriptyline N-oxide (PMID 27320963)
- CYP2B6 protein results in increased abundance of amitriptyline N-oxide (PMID 27320963)
- CYP2C19 protein results in increased abundance of amitriptyline N-oxide (PMID 27320963)
- CYP2D6 protein results in increased abundance of amitriptyline N-oxide (PMID 27320963)
- FMO3 protein results in increased abundance of amitriptyline N-oxide (PMID 27320963)
